Ift20 (MGI:MGI:1915585)
Organism: Mus musculus
Type: Gene Ontology causal activity model

Annotated activities:
- Ift20 acts causally upstream of or within establishment of planar polarity (occurs in cochlea) [PMID 25605782]
- Ift20 acts causally upstream of or within cardiac muscle cell differentiation [PMID 19654211]
- Ift20 acts causally upstream of or within centrosome localization (occurs in collecting duct) [PMID 22282595]
- Ift20 acts causally upstream of or within protein localization to cilium [PMID 21307337]
- Ift20 acts causally upstream of or within intraciliary transport [PMID 19253336]
- Ift20 acts causally upstream of or within cilium assembly (occurs in cochlea; occurs in cochlear inner hair cell) [PMID 25605782]
- Ift20 acts causally upstream of or within inner ear receptor cell stereocilium organization (occurs in cochlea; occurs in cochlear inner hair cell) [PMID 25605782]
- Ift20 acts causally upstream of or within inner ear receptor cell stereocilium organization (occurs in cochlear outer hair cell; occurs in cochlea) [PMID 25605782]
- Ift20 acts causally upstream of or within protein localization to plasma membrane (occurs in cochlea; input Vangl2) [PMID 25605782]
- Ift20 acts causally upstream of or within centrosome localization (occurs in kidney collecting duct cell; occurs in metanephros) [PMID 18981227]
- Ift20 acts causally upstream of or within neurogenesis [PMID 21734285]
- Ift20 acts causally upstream of or within cilium assembly (occurs in cochlear outer hair cell; occurs in cochlea) [PMID 25605782]
- Ift20 acts causally upstream of or within visual learning [PMID 21734285]
- Ift20 acts causally upstream of or within neural precursor cell proliferation (occurs in hippocampus; acts on population of neural stem cell) [PMID 21734285]
- Ift20 acts causally upstream of or within establishment of epithelial cell apical/basal polarity (occurs in cochlea; occurs in cochlear inner hair cell) [PMID 25605782]
- Ift20 acts causally upstream of or within cilium assembly [GO_REF:0000008]
- Ift20 acts causally upstream of or within opsin transport [PMID 21307337]
- Ift20 acts causally upstream of or within cilium assembly (occurs in kidney collecting duct cell; occurs in metanephros) [PMID 18981227]
- Ift20 acts causally upstream of or within cilium assembly (occurs in embryonic stem cell) [PMID 19654211]
- Ift20 acts causally upstream of or within kidney development (results in development of metanephros) [PMID 18981227]
- Ift20 acts causally upstream of or within smoothened signaling pathway (occurs in embryonic stem cell) [PMID 19654211]
- Ift20 acts causally upstream of or within regulation of canonical Wnt signaling pathway [PMID 18981227]
- Ift20 acts causally upstream of or within protein localization to Golgi apparatus [GO_REF:0000008]
- Ift20 acts causally upstream of or within photoreceptor cell outer segment organization (occurs in retinal cone cell) [PMID 21307337]
- Ift20 acts causally upstream of or within establishment of epithelial cell apical/basal polarity (occurs in cochlear outer hair cell; occurs in cochlea) [PMID 25605782]
- Ift20 acts causally upstream of or within intraciliary transport (occurs in retinal cone cell; primary input Rho) [PMID 24619649]
- Ift20 acts causally upstream of or within cochlea development (results in development of cochlea) [PMID 25605782]
- Ift20 has opsin binding; input Opn1mw [PMID 21307337]
- Ift20 has opsin binding; input Rho [PMID 21307337]
- Ift20 has protein binding; input Spef2; occurs in testis [PMID 19889948]
- Ift20 has protein binding; input Ift57 [PMID 12821668]
- Ift20 has protein binding; input Vangl2; occurs in brain ventricle [PMID 25605782]
- Ift20 has protein binding; input Trip11 [PMID 19112494]
- Ift20 has protein binding; input Ift54 [PMID 21307337]
- Ift20 has protein binding; input Kif3b [PMID 12821668]
Other statements:
- Ift20 (located in Golgi apparatus (part of camera-type eye photoreceptor cell)) [PMID 21307337]
- Ift20 (located in Golgi apparatus (part of embryonic stem cell)) [PMID 19654211]
- Ift20 (located in Golgi apparatus (part of secondary neuron (sensu Teleostei); part of retina)) [PMID 20368623]
- Ift20 (located in Golgi apparatus) [PMID 17312020]
- Ift20 (located in centriole (part of ciliated epithelial cell)) [PMID 15337773]
- Ift20 (located in centrosome (part of embryonic stem cell)) [PMID 19654211]
- Ift20 (located in centrosome) [PMID 19253336]
- Ift20 (located in ciliary basal body (part of retina; part of camera-type eye photoreceptor cell)) [PMID 22031837]
- Ift20 (located in ciliary base (part of multiciliated epithelial cell; part of trachea epithelium)) [PMID 15337773]
- Ift20 (located in cilium) [PMID 17312020]
- Ift20 (located in dendrite terminus (part of retina; part of retina horizontal cell)) [PMID 20368623]
- Ift20 (located in dendrite terminus (part of retina; part of retinal bipolar neuron)) [PMID 20368623]
- Ift20 (located in kinociliary basal body (part of cochlear outer hair cell; part of cochlea)) [PMID 25605782]
- Ift20 (located in microvillus (part of cochlear outer hair cell; part of cochlea)) [PMID 25605782]
- Ift20 (located in motile cilium (part of trachea epithelium; part of multiciliated epithelial cell)) [PMID 15337773]
- Ift20 (located in photoreceptor connecting cilium (part of camera-type eye photoreceptor cell)) [PMID 21307337]
- Ift20 (located in photoreceptor outer segment (part of camera-type eye photoreceptor cell)) [PMID 21307337]
- Ift20 (located in stereocilium (part of cochlea; part of cochlear outer hair cell)) [PMID 25605782]
- Ift20 (part of intraciliary transport particle B (part of metanephros)) [PMID 12821668]
- Ift20 (part of intraciliary transport particle B (part of retina)) [PMID 12821668]
- Ift20 (part of intraciliary transport particle B (part of testis)) [PMID 12821668]
- Ift20 (part of intraciliary transport particle B) [PMID 19253336]